Trehalose 6-phosphate (cpd00523) in ModelSEED biochemistry

formula C12H21O14P, charge -2, mass 421.0; SMILES O=P([O-])([O-])OC[C@H]1O[C@H](O[C@H]2O[C@H](CO)[C@@H](O)[C@H](O)[C@H]2O)[C@H](O)[C@@H](O)[C@@H]1O; InChIKey LABSPYBHMPDTEL-LIZSDCNHSA-L

Synonyms: D-trehalose-6-phosphate; alpha,alpha'-Trehalose 6-phosphate; alpha,alpha-D-trehalose 6-phosphate; alpha,alpha-trehalose 6-phosphate; alpha-D-glucopyranosyl 6-O-phosphonato-alpha-D-glucopyranoside; trehalose phosphate

KEGG C00689, G09795; MetaCyc TREHALOSE-6P; ChEBI 58429; BiGG tre6p

Formed in:
- UDP-glucose + D-glucose-6-phosphate <=> UDP + H+ + Trehalose 6-phosphate (rxn00605, EC 2.4.1.15)
- D-glucose-6-phosphate + GDP-glucose <=> GDP + H+ + Trehalose 6-phosphate (rxn01561, EC 2.4.1.36)
- Phosphoenolpyruvate [inside] + TRHL [outside] => Pyruvate [inside] + Trehalose 6-phosphate [inside] (rxn02005)
- TRHL + Alkylphosphonate <=> Trehalose 6-phosphate (rxn06241, EC 2.7.1.69)
- TRHL [outside] + Tre-EIIBC-phosphate [inside] <=> Trehalose 6-phosphate [inside] + Tre-EIIBC [inside] (rxn11188)
- TRHL + Protein N-pros-phosphohistidine <=> Trehalose 6-phosphate + Protein histidine (rxn11965, EC 2.7.1.69)
- UDP-glucose + beta-D-Glucose 6-phosphate <=> UDP + H+ + Trehalose 6-phosphate (rxn12303, EC 2.4.1.15)
- GDP-glucose + alpha-D-Glucose 6-phosphate <=> GDP + H+ + Trehalose 6-phosphate (rxn15310, EC 2.4.1.36)
- GDP-glucose + beta-D-Glucose 6-phosphate <=> GDP + H+ + Trehalose 6-phosphate (rxn15311, EC 2.4.1.36)
- UDP-glucose + alpha-D-Glucose 6-phosphate <=> UDP + H+ + Trehalose 6-phosphate (rxn15362, EC 2.4.1.15)
- ADPglucose + alpha-D-Glucose 6-phosphate <=> ADP + H+ + Trehalose 6-phosphate (rxn24327, EC 2.4.1.-)
- alpha-D-Glucose 6-phosphate + UDP-GLUCOSE <=> UDP + H+ + Trehalose 6-phosphate (rxn27383, EC 2.4.1.15)
- H+ [inside] + TRHL [outside] + PTSH-PHOSPHORYLATED [inside] <=> Trehalose 6-phosphate [inside] + Protein-Histidines [inside] (rxn41008, EC 2.7.1.201)
- D-glucose-6-phosphate + ADPglucose <=> ADP + H+ + Trehalose 6-phosphate (rxn44329, EC 2.4.1.347)
- TRHL [outside] + N(pros)-phospho-L-histidyl-[protein] [inside] <=> Trehalose 6-phosphate [inside] + L-histidyl-[protein] [inside] (rxn50182)
- D-glucose-6-phosphate + CDP-glucose <=> H+ + CDP + Trehalose 6-phosphate (rxn53588)
- D-glucose-6-phosphate + TDP-alpha-D-glucose <=> H+ + Trehalose 6-phosphate + TDP (rxn53589)
- D-glucose-6-phosphate + NDP-glucose <=> NDP + Trehalose 6-phosphate (rxn53639)
Consumed in:
- H2O + Trehalose 6-phosphate <=> D-Glucose + D-glucose-6-phosphate (rxn00606, EC 3.2.1.122, 3.2.1.93)
- H2O + Trehalose 6-phosphate <=> Phosphate + TRHL (rxn02004, EC 3.1.3.12)
- Phosphate + Trehalose 6-phosphate <=> D-glucose-6-phosphate + beta-D-Glucose 1-phosphate (rxn04020, EC 2.4.1.216)
- H+ + Trehalose 6-phosphate + M_PPM_mycolate___2_cyclopropanated_rings <=> M_Polyprenyl_mannose + M_trehalose_mycolate_phosphate_2_cyclopropanated_rings (rxn11364)
- H+ + Trehalose 6-phosphate + M_PPM_methoxy_mycolate__2_cyclopropanated_rings <=> M_Polyprenyl_mannose + M_trehalose_methoxy_mycolate_phosphate_2_cyclopropanated_rings (rxn11365)
- Trehalose 6-phosphate + M_PPM_methoxy_mycolate__1_cyclopropanated_ring <=> M_Polyprenyl_mannose + M_trehalose_methoxy_mycolate_phosphate_1_cyclopropanated_ring (rxn11366)
- Trehalose 6-phosphate + M_PPM_keto_mycolate__1_cyclopropanated_rings <=> M_Polyprenyl_mannose + M_trehalose_keto_mycolate_phosphate_1_cyclopropanated_rings (rxn11367)
- Trehalose 6-phosphate + M_PPM_keto_mycolate__2_cyclopropanated_rings <=> M_Polyprenyl_mannose + M_trehalose_keto_mycolate_phosphate_2_cyclopropanated_rings (rxn11368)
- H+ + Trehalose 6-phosphate + alpha-meroacyl-1-mycolate-ppm <=> alpha1-trehalose-monomyclolate-phosphate + Polyprenyl-mannose (rxn13554)
- H+ + Trehalose 6-phosphate + cis-cyclopropane-methoxy-meroacid-1-mycolate-ppm <=> cis-methoxy1-trehalose-monomyclolate-phosphate + Polyprenyl-mannose (rxn13555)
- H+ + Trehalose 6-phosphate + trans-cyclopropane-methoxy-meroacid-1-mycolate-ppm <=> Polyprenyl-mannose + trans-methoxy-1-trehalose-monomyclolate-phosphate (rxn13556)
- H+ + Trehalose 6-phosphate + cis-cyclopropane-keto-meroacid-1-mycolate-ppm <=> cis-keto1-trehalose-monomyclolate-phosphate + Polyprenyl-mannose (rxn13557)
- H+ + Trehalose 6-phosphate + trans-cyclopropane-keto-meroacid-1-mycolate-ppm <=> Polyprenyl-mannose + trans-keto-1-trehalose-monomyclolate-phosphate (rxn13558)
- H2O + Trehalose 6-phosphate <=> alpha-D-Glucose + alpha-D-Glucose 6-phosphate (rxn15073, EC 3.2.1.122)
- H2O + Trehalose 6-phosphate <=> beta-D-Glucose + beta-D-Glucose 6-phosphate (rxn15074, EC 3.2.1.122, 3.2.1.93)
- Phosphate + Trehalose 6-phosphate <=> beta-D-Glucose 1-phosphate + alpha-D-Glucose 6-phosphate (rxn15550, EC 2.4.1.216)
- Phosphate + Trehalose 6-phosphate <=> beta-D-Glucose 1-phosphate + beta-D-Glucose 6-phosphate (rxn15551, EC 2.4.1.216)
- Trehalose 6-phosphate + 6-O-mycolyl-beta-D-mannopyranosyl-1-phosphoheptaprenol <=> D-mannopyranosyl-1-phosphoheptaprenol + 6-O-mycolyl-trehalose-6-phosphate (rxn26699)
- Trehalose 6-phosphate + 6-O-cis-methoxy-mycolyl-beta-D-mannopyranosyl-1-phosphoheptaprenol <=> D-mannopyranosyl-1-phosphoheptaprenol + 6-O-cis-methoxy-mycolyl-trehalose-6-phosphate (rxn26700)
- Trehalose 6-phosphate + 6-O-trans-methoxy-mycolyl-beta-D-mannopyranosyl-1-phosphoheptaprenol <=> D-mannopyranosyl-1-phosphoheptaprenol + 6-O-trans-methoxy-mycolyl-trehalose-6-phosphate (rxn26701)
- Trehalose 6-phosphate + 6-O-cis-keto-mycolyl-beta-D-mannopyranosyl-1-phosphoheptaprenol <=> D-mannopyranosyl-1-phosphoheptaprenol + 6-O-cis-keto-mycolyl-trehalose-6-phosphate (rxn26702)
- Trehalose 6-phosphate + 6-O-trans-keto-mycolyl-beta-D-mannopyranosyl-1-phosphoheptaprenol <=> D-mannopyranosyl-1-phosphoheptaprenol + 6-O-trans-keto-mycolyl-trehalose-6-phosphate (rxn26703)
- Trehalose 6-phosphate + CPLX0-7854 <=> CPLX0-8056 (rxn28751)